Relations of Homo sapiens SLC6A20 in PathBank, through Pathway Commons
These relations were computed from reaction records, so a cited paper may support only one of the underlying steps.

SLC6A20 catalyses a step that follows the step catalysed by ATP1B4 [PMID 8833915, 9159180, 10456317, 15632147, 18195088, 18400692 and 2 more]; SLC28A1; SLC28A2; SLC28A3; SLC29A1.
SLC6A20 catalyses a step that precedes the step catalysed by SLC28A2; SLC28A3; SLC29A1.